clp1 (ZFIN:ZDB-GENE-030131-5306)
GO-CAM causal activity model. Organism: Danio rerio.

Annotated activities:
- clp1 acts causally upstream of or within spinal cord motor neuron differentiation [PMID 24766810]
- clp1 acts causally upstream of or within brain development [PMID 24766810]